rottlerin
Felis catus, Comparative Toxicogenomics Database, MeSH C085746

Rottlerin affects the phosphorylation of protein:
- MAPK1, MAPK3, RPS6KB1 (PMID 17976640)

Interactions in context:
- rottlerin inhibits the reaction [Tetradecanoylphorbol Acetate results in increased phosphorylation of RPS6KB1 protein] (PMID 17976640)
